friluglanstat
Type: synthetic organic

Targets:
mPGES1 [PTGES] (inhibitor, inhibition; pIC50 8.2; human)
mPGES1 [PTGES] (inhibitor, inhibition; pIC50 7.9; human)